PEX14 (Homo sapiens): relations recorded in PhosphoSitePlus

PEX14 has its phosphorylation controlled by CDK1 [PMID 20068231, 21552520, 21983960, 22964224, 23186163, 23312004 and 7 more].